SmMYB4 Is a R2R3-MYB Transcriptional Repressor Regulating the Biosynthesis of Phenolic Acids and Tanshinones in Salvia miltiorrhiza
SmMYB4 Is a R2R3-MYB Transcriptional Repressor Regulating the Biosynthesis of Phenolic Acids and Tanshinones in Salvia miltiorrhiza. Qian Tian, et al. Metabolites. 2022 Oct;12(10):968. PMC9609640, F7

Multiple R2R3-MYBs regulating the salvianolic acid and tanshinone biosynthetic pathways in S. miltiorrhiza. (A) indicates multiple R2R3-MYBs regulating salvianolic acid synthesis pathway, and (B) indicates multiple R2R3-MYBs regulating tanshinone biosynthetic pathway.

Text mining of the figure suggests these Homo sapiens genes: MYB, KLHL27, CPP
